Organism: Escherichia coli K-12 MG1655
General function: Amino acid transport and metabolism
Specific function: Catalyzes the first step in the biosynthesis of branched-chain amino acids

Reactions:
2-Acetolactate + Carbon dioxide <=> 2 Pyruvic acid (R00006; PMID 22102590)
2 Pyruvic acid => 2-Acetolactate + Carbon dioxide (R00006; PMID 22102590)

Metabolites:
2-Aceto-2-hydroxy-butyrate; 2-Acetolactate; 2-Ketobutyric acid; Carbon dioxide; Hydrogen ion; Pyruvic acid

Gene Ontology:
Function: acetolactate synthase activity; adenyl nucleotide binding; binding; catalytic activity; cation binding; FAD or FADH2 binding; ion binding; magnesium ion binding; metal ion binding; nucleoside binding; purine nucleoside binding; thiamin pyrophosphate binding; transferase activity; transferase activity, transferring aldehyde or ketonic groups; vitamin binding
Process: branched chain family amino acid biosynthetic process; cellular amino acid and derivative metabolic process; cellular amino acid biosynthetic process; cellular amino acid metabolic process; cellular metabolic process; metabolic process

References:
PMID 9278503, PMID 1995430, PMID 1379743, PMID 9581571, PMID 3897211, PMID 7015336, PMID 6154938, PMID 3550695

Protein: Acetolactate synthase isozyme 2 large subunit (ilvG, b4488, UniProt P00892); also called AHAS-II, ALS-II, Acetohydroxy-acid synthase II large subunit